Organism: Camellia sinensis (Tea plant) (Thea sinensis)

Sub-pathway: trans-cinnamate from L-phenylalanine
Step 1 of 1: Phenylalanine ammonia-lyase, gene PAL, UniProt P45726, EC 4.3.1.24
  L-phenylalanine = (E)-cinnamate + NH4(+) [RHEA:21384]
  Location: Cytoplasm
  Evidence for the pathway: curator inference

Pathway: trans-cinnamate biosynthesis (phenylpropanoid metabolism) in Camellia sinensis (Tea plant) (Thea sinensis).
